Pathway figure: A working model for PQ-induced lung fibrosis and protection by Res through Nrf2
Paper: Resveratrol Inhibits Paraquat-Induced Oxidative Stress and Fibrogenic Response by Activating the Nuclear Factor Erythroid 2-Related Factor 2 Pathway. Xiaoqing He, et al. J Pharmacol Exp Ther. ;342(1):81-90. PMC4696400, F8
Automatic matches of the figure's words to Homo sapiens gene names (unchecked): MALAT1, DECR1, TNF, ACTA1, COL6A1, COL6A2, COL6A3, COL6A5, COL6A6, COL7A1, COL8A1, COL8A2, COL9A1, COL9A2, COL9A3, COL10A1, COL11A1, COL11A2, COL12A1, COL13A1, COL14A1, COL15A1, COL16A1, COL17A1, COL18A1, COL19A1, COL20A1, COL21A1, COL22A1, COL23A1, COL24A1, COL25A1, COL26A1, COL27A1, COL28A1, COL1A1, COL1A2, COL4A1, COL4A2, COL4A3, COL4A4, COL4A5, COL4A6, COL5A1, COL5A2, COL5A3, GABPA, NFE2L2

Caption: A working model for PQ-induced lung fibrosis and protection by Res through Nrf2. Within lung cells, PQ undergoes one-electron redox cycling, leading to the production of PQ radicals and ROS (, H2O2, and -OH), and depletion of reducing equivalents (NADPH, GSH), both damaging the mitochondria and further increasing ROS production to result in a vicious cycle of oxidative stress. Oxidative stress and epithelial damage stimulate macrophages as well as epithelial and fibroblast cells to produce inflammatory and profibrogenic cytokines and growth factors to induce myofibroblast transformation and, ultimately, fibrosis. Res inhibits both the oxidative damage and fibrogenic reactions by PQ. Nrf2 is required for both defense against PQ oxidative and fibrogenic toxicity in normal cells and protection by Res against PQ through upregulating cytoprotective gene expression.
